Organism: Saccharomyces cerevisiae S288C
Location: Endosome membrane; Single-pass type IV membrane protein
General function: Involved in SNAP receptor activity
Specific function: t-SNARE which may play a role in determining the specificity of membrane fusion, protein transport and vesicle trafficking within the Golgi/endosomal and plasma membrane/endosomal systems

References
PMID 12453154, PMID 8458570, PMID 8144453, PMID 7731988, PMID 15973437, PMID 16751107

Protein: Syntaxin-8 (SYN8, YAL014C, UniProt P31377); also called SNARE protein related to mammalian syntaxin 8, ULP1-interacting protein 2